Supergroup F Wolbachia with extremely reduced genome: transition to obligate insect symbionts
Supergroup F Wolbachia with extremely reduced genome: transition to obligate insect symbionts. Sazzad Mahmood, et al. Microbiome. 2023;11:22. PMC9903615, F5

Distribution of the pantothenate synthesis-related genes in the Wolbachia genomes. A The genes mapped on a schematic phylogeny tree. B Overview of the pantothenate synthesis pathway in Pediculus humanus and its symbiont Riesia pediculicola (reconstruction based on KEGG database)
